DHX38: pathway-derived functional interactions
Reactome functional interaction network. Organism: Homo sapiens.

DHX38 acts on [catalysis, same complex, shared input] NXF1, NXF2, NXT1, SLU7.
DHX38 acts on [catalysis, shared input] CACTIN, DDX41, DHX8, FAM32A, FAM50A, PRKRIP1, PRPF18, SDE2, STEEP1.
DHX38 is acted on by [activation, shared input] AAAS, NDC1, NUP107, NUP133, NUP153, NUP155, NUP160, NUP188, NUP205, NUP210, NUP214, NUP35, NUP37, NUP42, NUP43, NUP50, NUP54, NUP58, NUP62, NUP85, NUP88, NUP93, NUP98, POM121, POM121C, RAE1, RANBP2, SEC13, SEH1L, TPR.
DHX38 is acted on by [catalysis, same complex, shared input] ACIN1, ALYREF, AQR, BCAS2, BUD31, CCDC12, CDC40, CDC5L, CHERP, CLP1, CPSF6, CPSF7, CRNKL1, CTNNBL1, CWC15, CWC22, CWC27, DDX39B, DDX42, DDX46, DDX5, DHX15, DHX16, EFTUD2, EIF4A3, FUS, GPKOW, GTF2F1, GTF2F2, HNRNPA1, HNRNPA2B1, HNRNPA3, HNRNPC, HNRNPD, HNRNPF, HNRNPH1, HNRNPH2, HNRNPK, HNRNPL, HNRNPM, HNRNPR, HNRNPU, HSPA8, ISY1, MTREX, NCBP1, NCBP2, NUDT21, PCBP1, PCBP2, PCF11, PHF5A, PLRG1, PNN, POLR2A, POLR2B, POLR2C, POLR2D, POLR2E, POLR2F, POLR2G, POLR2H, POLR2I, POLR2J, POLR2K, POLR2L, PPIE, PPIL1, PPIL2, PPIL3, PQBP1, PRCC, PRPF19, PRPF8, PTBP1, PUF60, RBM10, RBM17, RBM22, RBMX, RNPS1, SAP18, SF3A1, SF3A2, SF3A3, SF3B1, SF3B2, SF3B3, SF3B4, SF3B5, SF3B6, SMNDC1, SNRNP200, SNRNP40, SNRPA1, SNRPB, SNRPB2, SNRPD1, SNRPD2, SNRPD3, SNRPE, SNRPF, SNRPG, SNRPN, SNW1, SRRM1, SRRM2, SRRT, SRSF1, SRSF10, SRSF11, SRSF12, SRSF2, SRSF3, SRSF4, SRSF5, SRSF6, SRSF7, SRSF8, SRSF9, TRA2B, U2SURP, WBP11, XAB2, YBX1, ZNF830.
DHX38 is acted on by [catalysis, shared input] BUD13, MFAP1, RBMX2, RNF113A, SNIP1.
DHX38 is functionally linked, without direction, to [same complex, shared input] CASC3, CHTOP, CWC25, DDX39A, DHX35, GPATCH1, MAGOH, MAGOHB, NSRP1, POLDIP3, PPIG, PPIL4, PPWD1, RBM8A, SARNP, SYF2, THOC1, THOC2, THOC3, THOC5, THOC6, THOC7, UPF3B, WDR70, YJU2, ZC3H11A.
DHX38 is functionally linked, without direction, to [same complex] CCAR1, CD2BP2, CPSF1, CPSF2, CPSF3, CPSF4, CSTF1, CSTF2, CSTF2T, CSTF3, DDX23, DHX9, DNAJC8, ELAVL1, ELAVL2, FIP1L1, HNRNPA0, HNRNPUL1, PABPN1, PAPOLA, PRPF6, RBM5, SUGP1, SYMPK, TXNL4A, U2AF1, U2AF1L4, U2AF2, WDR33.